Curated chemical-gene interactions, Comparative Toxicogenomics Database
Organism: Dugesia japonica

Effects on cell and tissue processes:
- the compound inhibits the reaction [diazoxon results in decreased acetylcholinesterase activity] (PMID 27990564)

Compound: Sodium Fluoride (MeSH D012969)
